Reaction catalysed:
- 4-hydroxybutanoate + ATP + CoA = 4-hydroxybutanoyl-CoA + ADP + phosphate
Rhea reactions: 4-hydroxybutanoate + ATP + CoA = 4-hydroxybutanoyl-CoA + ADP + phosphate (RHEA:58896)
Cofactors recorded on its proteins: Mg(2+) (1), Mn(2+) (1)

Swiss-Prot proteins (1 in 1 organisms):
- Nitrosopumilus maritimus (strain SCM1): Nmar_0206 (A9A1Y1)

This is EC 6.2.1.56, 4-hydroxybutyrate--CoA ligase (ADP-forming).
Class: Ligases (EC 6.-.-.-) > Forming carbon-sulfur bonds (EC 6.2.-.-) > Acid--thiol ligases (EC 6.2.1.-)
Comments:
- The enzyme, characterized from the marine ammonia-oxidizing archaeon Nitrosopumilus maritimus, participates in a variant of the 3-hydroxypropanoate/4-hydroxybutanate CO2 fixation cycle. cf. EC 6.2.1.40.
